YIP3 (SGD:S000004989)
Organism: Saccharomyces cerevisiae S288C
Type: Gene Ontology causal activity model

Annotated activities:
- YIP3 acts in endoplasmic reticulum to Golgi vesicle-mediated transport [PMID 11157978]
- YIP3 has no recorded molecular function [GO_REF:0000015]
Other statements:
- YIP3 (located in COPII-coated ER to Golgi transport vesicle) [PMID 11157978]
- YIP3 (located in Golgi apparatus) [PMID 16002643]
- YIP3 (located in endoplasmic reticulum) [PMID 16002643]